Subunit: PRKAA1
Organism: Homo sapiens

Complexes listed under this subunit:
- PRKAA1 x2 [PDB; PDB:4red]
- PRKAA2, PRKAA1 [KEGG-MEDICUS]
- NDPKA-AMPKalpha1 complex: NME1, PRKAA1 [CORUM, Compleat; PMID 16026327]
- AMPK: PRKAB2, PRKAG1, PRKAA2, PRKAA1, PRKAG3, PRKAG2, PRKAB1 [SIGNOR, SPIKE, hu.MAP2, hu.MAP3]
- AMPK complex, alpha1-beta1-gamma2 variant: PRKAA1, PRKAG2, PRKAB1 [ComplexPortal; PMID 30423971, 14755292]
- HT_SC_Cluster57: PRKAB2, PRKAG1, PRKAA2, PRKAA1, STK40, CAMKK1, CAMKK2, TRIB3, PRKAG3, PRKAG2, PRKAB1 [Compleat]
- AMPK complex, alpha1-beta2-gamma2 variant: PRKAB2, PRKAA1, PRKAG2 [ComplexPortal; PMID 30423971, 25412657, 14755292]
- AMPK complex, alpha1-beta2-gamma3 variant: PRKAB2, PRKAA1, PRKAG3 [ComplexPortal; PMID 30423971, 25412657, 14755292]
- AMPK complex, alpha1-beta1-gamma3 variant: PRKAA1, PRKAG3, PRKAB1 [ComplexPortal; PMID 30423971, 25412657, 14755292]
- Snf1p/Snf4p/Sip2p complex: PRKAB2, PRKAG1, PRKAA2, PRKAA1, STK40, TRIB3, PRKAG3, PRKAG2, PRKAB1 [Compleat; PMID 12393914]
- PRKAA1-PRKAB2-PRKAG1 complex: PRKAB2, PRKAG1, PRKAA1 [CORUM, ComplexPortal, PDB; PMID 17038425, 25412657, 14755292, 30423971; PDB:4rew, PDB:4rer]
- AMPK complex, alpha1-beta1-gamma1 variant: PRKAG1, PRKAA1, PRKAB1 [ComplexPortal, PDB; PMID 30423971, 14755292; PDB:6c9h, PDB:6c9f, PDB:6c9g, PDB:6c9j]